SLC47A1 (solute carrier family 47, member 1)
Signalling relations curated in SPIKE. Organism: Homo sapiens.

- Upstream: SP1 activates (+) SLC47A1 by transcription regulation [Kajiwara 2007, PMID 17855482]